Organism: Homo sapiens

Regulation collected from pathway and interaction resources:
- MARCHF9 (E3 ubiquitin-protein ligase MARCHF9) inhibits [this gene product] [SIGNOR; PMID 19457934]
- FOXP3 (Forkhead box protein P3) regulates transcription of [this gene product] [HTRIdb; PMID 20554955]

Intercellular roles and location: cell surface, extracellular, plasma membrane, plasma membrane transmembrane, receptor, secreted, transmembrane

Target: IGHD
Identifier: P01880
Protein name: Immunoglobulin heavy constant delta